Formaldehyde is produced at significant levels by abiotic and biological processes (Auerbach et al., 1977; Levy, 1971). For example, formaldehyde is an intermediate formed during the metabolism of methanol or other methylated compounds. Many Gram-negative bacteria generate formaldehyde from methanol via a periplasmic pyrroloquinoline quinone (PQQ)-dependent dehydrogenases (Wilson et al., 2008).

Because this compound can inactivate many cellular components, cells have systems to metabolize formaldehyde (Auerbach et al., 1977; Barber & Donohue, 1998). This Subsystem (SS) encodes a GSH-dependent pathway to metabolize/ detoxify formaldehyde (Barber et al., 1996; Barber & Donohue, 1998), in which:

(i) formaldehyde is added to the thiol of glutathione to form S-hydroxymethylGSH, a reaction which can either occur SPONTANEOUSLY or be facilitated by a glutathione/formaldehyde-activating enzyme (Gfa) (Goenrich et al., 2002)

(ii) S-hydroxymethylGSH is oxidized to S-formyl-GSH by S-(hydroxymethyl)glutathione dehydrogenase (HMG-DH)

(iii) then converted to formate (HCOO2) by S-formyl-GSH hydrolase (FGH)

(iv) Finally, formate is oxidized by formate dehydrogenase to carbon dioxide (not included in this Subsystem, see SS: Formate dehydrogenase)


References

Barber, R. D. and T. J. Donohue (1998). Pathways for transcriptional activation of a glutathione-dependent formaldehyde dehydrogenase gene. J Mol Biol 280(5): 775-84

Cummins I, McAuley K, Fordham-Skelton A, Schwoerer R, Steel PG, Davis BG, Edwards R. 2006. Unique regulation of the active site of the serine esterase S-formylglutathione hydrolase. J Mol Biol, 359(2):422-32

Goenrich M, Bartoschek S, Hagemeier CH, Griesinger C, Vorholt JA. 2002. A glutathione-dependent formaldehyde-activating enzyme (Gfa) from Paracoccus denitrificans detected and purified via two-dimensional proton exchange NMR spectroscopy. J. Biol. Chem, 277: 3069-72.

Gonzalez CF, Proudfoot M, Brown G, Korniyenko Y, Mori H, Savchenko AV, Yakunin AF. 2006. Molecular basis of formaldehyde detoxification. Characterization of two S-formylglutathione hydrolases from Escherichia coli, FrmB and YeiG. J Biol Chem, 281(20):14514-22

Harms N, Ras J, Reijnders WN, van Spanning RJ, Stouthamer AH. 1996. S-formylglutathione hydrolase of Paracoccus denitrificans is homologous to human esterase D: a universal pathway for formaldehyde detoxification? J Bacteriol, 178(21):6296-9

Wilson SM, Gleisten MP, Donohue TJ. 2008. Identification of proteins involved in formaldehyde metabolism by Rhodobacter sphaeroides. Microbiology, 154(Pt 1):296-305

Herring CD, Blattner FR. 2004. Global transcriptional effects of a suppressor tRNA and the inactivation of the regulator frmR. J Bacteriol, 186(20):6714-20.

Literature:
Molecular basis of formaldehyde detoxification. Characterization of two S-formylglutathione hydrolases from Escherichia coli, FrmB and YeiG. Gonzalez CF The Journal of biological chemistry 2006 May 19, PMID 16567800
S-formylglutathione hydrolase of Paracoccus denitrificans is homologous to human esterase D: a universal pathway for formaldehyde detoxification? Harms N Journal of bacteriology 1996 Nov, PMID 8892832

These are the curators' notes on the SEED subsystem Glutathione-dependent pathway of formaldehyde detoxification.